RHEA:11528: corrinoid adenosyltransferase

Enzyme classification: EC 2.5.1.17, corrinoid adenosyltransferase
Equation: 2 cob(II)yrinate a,c diamide + reduced [electron-transfer flavoprotein] + 2 ATP = 2 adenosylcob(III)yrinate a,c-diamide + 2 triphosphate + oxidized [electron-transfer flavoprotein] + 3 H(+)
Left side:
- 2 x cob(II)yrinate a,c diamide [cob(II)yrinic acid a,c diamide(4−)]: CHEBI:58537; formula C45H56CoN6O12, charge -4; SMILES CC1=C2N3[C@H]([C@H](CC(=O)[O-])[C@@]2(C)CCC(=O)[O-])[C@]2(C)[N+]4=C(C(C)=C5[N+]6=C(C=C7[N+](=C1[C@@H](CCC(=O)[O-])C7(C)C)[Co-2]364)[C@@H](CCC(=O)[O-])[C@]5(C)CC(N)=O)[C@@H](CCC(=O)[O-])[C@]2(C)CC(N)=O
- 2 x ATP [ATP(4−)]: CHEBI:30616; formula C10H12N5O13P3, charge -4; SMILES Nc1ncnc2c1ncn2[C@@H]1O[C@H](COP(=O)([O-])OP(=O)([O-])OP(=O)([O-])[O-])[C@@H](O)[C@H]1O
- reduced [electron-transfer flavoprotein]: GENERIC:10686; reactive part FADH2 (CHEBI:58307)
Right side:
- 2 x adenosylcob(III)yrinate a,c-diamide [adenosylcob(III)yrinate a,c-diamide(4−)]: CHEBI:58503; formula C55H68CoN11O15, charge -4; SMILES C/C1=C2/N([Co+]C[C@H]3O[C@@H](n4cnc5c(N)ncnc54)[C@H](O)[C@@H]3O)[C@H]([C@H](CC(=O)[O-])[C@@]2(C)CCC(=O)[O-])[C@]2(C)N=C(/C(C)=C3\N=C(/C=C4\N=C1[C@@H](CCC(=O)[O-])C4(C)C)[C@@H](CCC(=O)[O-])[C@]3(C)CC(N)=O)[C@@H](CCC(=O)[O-])[C@]2(C)CC(N)=O
- 2 x triphosphate [triphosphate(5−)]: CHEBI:18036; formula O10P3, charge -5; SMILES O=P([O-])([O-])OP(=O)([O-])OP(=O)([O-])[O-]
- oxidized [electron-transfer flavoprotein]: GENERIC:10685; reactive part FAD (CHEBI:57692)
- 3 x H(+) [hydron]: CHEBI:15378; formula H, charge 1; SMILES [H+]
Reaction SMILES (left to right): C/C1=C2/N3[C@H]([C@H](CC(=O)[O-])[C@@]2(C)CCC(=O)[O-])[C@]2(C)/[N+]4=C(C(/C)=C5\[N+]6=C(/C=C7\[N+](=C1[C@@H](CCC(=O)[O-])C7(C)C)[Co-2]364)[C@@H](CCC(=O)[O-])[C@]5(C)CC(N)=O)\[C@@H](CCC(=O)[O-])[C@]2(C)CC(N)=O.C/C1=C2/N3[C@H]([C@H](CC(=O)[O-])[C@@]2(C)CCC(=O)[O-])[C@]2(C)/[N+]4=C(C(/C)=C5\[N+]6=C(/C=C7\[N+](=C1[C@@H](CCC(=O)[O-])C7(C)C)[Co-2]364)[C@@H](CCC(=O)[O-])[C@]5(C)CC(N)=O)\[C@@H](CCC(=O)[O-])[C@]2(C)CC(N)=O.CC1=CC2=C(C=C1C)N(C[C@H](O)[C@H](O)[C@H](O)COP(=O)([O-])OP(=O)([O-])OC[C@H]1O[C@@H](N3C=NC4=C3N=CN=C4N)[C@H](O)[C@@H]1O)C1=C(N2)C(=O)NC(=O)N1.NC1=NC=NC2=C1N=CN2[C@@H]1O[C@H](COP(=O)([O-])OP(=O)([O-])OP(=O)([O-])[O-])[C@@H](O)[C@H]1O.NC1=NC=NC2=C1N=CN2[C@@H]1O[C@H](COP(=O)([O-])OP(=O)([O-])OP(=O)([O-])[O-])[C@@H](O)[C@H]1O>>C/C1=C2/N([Co+]C[C@H]3O[C@@H](N4/C=N\C5=C4N=CN=C5N)[C@H](O)[C@@H]3O)[C@H]([C@H](CC(=O)[O-])[C@@]2(C)CCC(=O)[O-])[C@]2(C)/N=C(C(/C)=C3\N=C(/C=C4\N=C1[C@@H](CCC(=O)[O-])C4(C)C)[C@@H](CCC(=O)[O-])[C@]3(C)CC(N)=O)\[C@@H](CCC(=O)[O-])[C@]2(C)CC(N)=O.C/C1=C2/N([Co+]C[C@H]3O[C@@H](N4/C=N\C5=C4N=CN=C5N)[C@H](O)[C@@H]3O)[C@H]([C@H](CC(=O)[O-])[C@@]2(C)CCC(=O)[O-])[C@]2(C)/N=C(C(/C)=C3\N=C(/C=C4\N=C1[C@@H](CCC(=O)[O-])C4(C)C)[C@@H](CCC(=O)[O-])[C@]3(C)CC(N)=O)\[C@@H](CCC(=O)[O-])[C@]2(C)CC(N)=O.O=P([O-])([O-])OP(=O)([O-])OP(=O)([O-])[O-].O=P([O-])([O-])OP(=O)([O-])OP(=O)([O-])[O-].CC1=CC2=C(C=C1C)N(C[C@H](O)[C@H](O)[C@H](O)COP(=O)([O-])OP(=O)([O-])OC[C@H]1O[C@@H](N3C=NC4=C3N=CN=C4N)[C@H](O)[C@@H]1O)C1=NC(=O)[N-]C(=O)C1=N2.[H+].[H+].[H+]
Status: approved, chemically balanced.
Gene Ontology function: GO:0008817 corrinoid adenosyltransferase activity
Cross-references: MetaCyc RXN-19339; KEGG R05220
Comment: Multi-step reaction: RHEA:56800 + RHEA:56804 + RHEA:56808

Enzymes curated in Swiss-Prot (11 proteins, 11 organisms):
- Bacillus subtilis (strain 168): yvqK, Corrinoid adenosyltransferase (O34899)
- Citrobacter freundii: Corrinoid adenosyltransferase (P45515)
- Escherichia coli (strain K12): btuR, Corrinoid adenosyltransferase (P0A9H5)
- Escherichia coli O6:H1 (strain CFT073 / ATCC 700928 / UPEC): btuR, Corrinoid adenosyltransferase (P0A9H6)
- Mycobacterium bovis (strain ATCC BAA-935 / AF2122/97): BQ2027_MB1347C, Corrinoid adenosyltransferase (P64804)
- Mycobacterium leprae (strain TN): ML1149, Corrinoid adenosyltransferase (P53523)
- Mycobacterium tuberculosis (strain ATCC 25618 / H37Rv): Rv1314c, Corrinoid adenosyltransferase (P9WP99)
- Mycobacterium tuberculosis (strain CDC 1551 / Oshkosh): MT1354, Corrinoid adenosyltransferase (P9WP98)
- Pseudomonas aeruginosa (strain ATCC 15692 / DSM 22644 / CIP 104116 / JCM 14847 / LMG 12228 / 1C / PRS 101 / PAO1): cobO, Corrinoid adenosyltransferase (Q9I472)
- Salmonella typhimurium (strain LT2 / SGSC1412 / ATCC 700720): btuR, Corrinoid adenosyltransferase CobA (P31570)
- Sinorhizobium sp: cobO, Corrinoid adenosyltransferase (P29930)

Literature: PMID:5946606, PMID:19236001, PMID:19933577, PMID:11148030, PMID:7860601, PMID:10894741, PMID:11408479
